MTMR4
Type: protein
Organism: Homo sapiens
Identifier: Q9NYA4
Protein name: Phosphatidylinositol-3,5-bisphosphate 3-phosphatase MTMR4

Targets:
MTMR4 down-regulates SMAD2 by dephosphorylation. PMID 20061380
MTMR4 down-regulates SMAD3 by dephosphorylation. PMID 20061380